Complex: Mss4-Itga3 complex
Species: Mus musculus
Database: CORUM
Description: Mss4 (Rabif) binds to the cytosolic membrane proximal conserved region of {alpha}-integrin chains and this interaction is essential for MT1-MMP-mediated activation of MMP-2 and -9 as well as for ECM organization (PMID:17172637).
Functions: extracellular matrix organization; regulation of metallopeptidase activity
Purification: coimmunoprecipitation; two hybrid
Reference: PMID 17172637

Subunits (2):
- Itga3 (integrin alpha 3): Integrin alpha-3
- Rabif (RAB interacting factor): Guanine nucleotide exchange factor MSS4
